Amino acids and related molecules in Bacillus subtilis (part 1 of 2)
Subsystem of Immanuel2024 - Bacillus subtilis Levan Biosynthesis (BioModels MODEL2504110001), a genome-scale metabolic model of Bacillus subtilis. It holds 207 reactions and 153 genes.

- N2 Acetyl L ornithine + H2O => Acetate + L_Ornithine in the cytoplasm or Unknown. acetylornithine deacetylase (EC 3.5.1.14, 3.5.1.16), encoded by BG13371.
- N6 Acetyl LL 2 6 diaminopimelate + H2O <=> LL 2 6 Diaminoheptanedioate + Acetate in the cytoplasm or Unknown. N6 acetyl LL 2 6 diaminoheptanedioate amidohydrolase, encoded by BG13302.
- LL 2 6 Diaminoheptanedioate <=> meso 2 6 Diaminoheptanedioate in the cytoplasm or Unknown. diaminopimelate epimerase (EC 5.1.1.7), encoded by BG14048.
- meso 2 6 Diaminoheptanedioate + H => CO2 + L_Lysine in the cytoplasm or Unknown. diaminopimelate decarboxylase (EC 4.1.1.20), encoded by BG10510.
- L_Lysine <=> 3S 3 6 Diaminohexanoate in the cytoplasm or Unknown. lysine 2 3 aminomutase (EC 5.4.3.2), encoded by BG13542.
- H + L_Lysine => 1 5 Diaminopentane + CO2 in the cytoplasm or Unknown. lysine decarboxylase (EC 4.1.1.18), encoded by BG10091.
- O Acetyl L serine + Selenide <=> Acetate + L_Selenocysteine in the cytoplasm or Unknown. cysteine synthase Selenide, encoded by BG10136.
- O Acetyl L serine + Reduced_thioredoxin + Thiosulfate <=> Acetate + L_Cysteine + H + Sulfite + Oxidized_thioredoxin in the cytoplasm or Unknown. cysteine synthase Thiosulfate (EC 2.5.1.47, 2.5.1.49, 4.2.99.8), encoded by BG10136.
- ATP + L_Cysteine + Glycine => ADP + Gly_Cys + H + Phosphate in the cytoplasm or Unknown. L amino acid ligase Gly Cys, encoded by BG10629.
- L_Cysteine + O Succinyl L homoserine => L_Cystathionine + H + Succinate in the cytoplasm or Unknown. O succinylhomoserine lyase L cysteine (EC 2.5.1.48), encoded by BG13162.
- L_Cystathionine + H2O => 2_Oxobutanoate + L_Cysteine + Ammonium in the cytoplasm or Unknown. cystathionine g lyase (EC 4.4.1.1), encoded by BG12291.
- 2_Oxobutanoate + H + Pyruvate => S 2 Aceto 2 hydroxybutanoate + CO2 in the cytoplasm or Unknown. 2 aceto 2 hydroxybutanoate synthase (EC 2.2.1.6), encoded by BG10471 or (BG10670 and BG10671).
- S 2 Aceto 2 hydroxybutanoate + H + Nicotinamide adenine dinucleotide phosphate reduced <=> R 2 3 Dihydroxy 3 methylpentanoate + Nicotinamide adenine dinucleotide phosphate in the cytoplasm or Unknown. ketol acid reductoisomerase 2 Acetolactate (EC 1.1.1.86), encoded by BG10672.
- R 2 3 Dihydroxy 3 methylpentanoate => S 3 Methyl 2 oxopentanoate + H2O in the cytoplasm or Unknown. Dihydroxy acid dehydratase 2 3 dihydroxy 3 methylpentanoate (EC 4.2.1.9), encoded by BG11532.
- 2_Oxoglutarate + L_Isoleucine <=> S 3 Methyl 2 oxopentanoate + L_Glutamate in the cytoplasm or Unknown. isoleucine transaminase (EC 2.6.1.42), encoded by BG12749 or BG10546.
- 4_Aminobutanoate + 2_Oxoglutarate <=> L_Glutamate + Succinic_semialdehyde in the cytoplasm or Unknown. 4 aminobutyrate transaminase, encoded by BG12043.
- Acetyl_CoA + L_Glutamate => N Acetyl L glutamate + Coenzyme_A + H in the cytoplasm or Unknown. N acetylglutamate synthase (EC 2.3.1.1), encoded by BG10192.
- N Acetyl L glutamate + ATP => N Acetyl L glutamyl 5 phosphate + ADP in the cytoplasm or Unknown. acetylglutamate kinase (EC 2.7.2.8), encoded by BG10193.
- N Acetyl L glutamate 5 semialdehyde + Nicotinamide adenine dinucleotide phosphate + Phosphate <=> N Acetyl L glutamyl 5 phosphate + H + Nicotinamide adenine dinucleotide phosphate reduced in the cytoplasm or Unknown. N acetyl g glutamyl phosphate reductase (EC 1.2.1.38), encoded by BG10191.
- N2 Acetyl L ornithine + L_Glutamate <=> N Acetyl L glutamate + L_Ornithine in the cytoplasm or Unknown. ornithine transacetylase (EC 2.3.1.35), encoded by BG10192.
- Carbamoyl_phosphate + L_Ornithine <=> L_Citrulline + H + Phosphate in the cytoplasm or Unknown. ornithine carbamoyltransferase (EC 2.1.3.3), encoded by BG10197.
- L_Aspartate + ATP + L_Citrulline <=> AMP + N omega L Arginino succinate + H + Diphosphate in the cytoplasm or Unknown. argininosuccinate synthase reversible, encoded by BG12570.
- N omega L Arginino succinate <=> L_Arginine + Fumarate in the cytoplasm or Unknown. argininosuccinate lyase (EC 4.3.2.1), encoded by BG12571.
- L_Arginine + H => Agmatine + CO2 in the cytoplasm or Unknown. arginine decarboxylase (EC 4.1.1.19), encoded by BG10212.
- Agmatine + H2O => Putrescine + Urea in the cytoplasm or Unknown. agmatinase (EC 3.5.3.11), encoded by BG12461.
- S_Adenosylmethioninamine + Putrescine => 5_Methylthioadenosine + H + Spermidine in the cytoplasm or Unknown. spermidine synthase (EC 2.5.1.16), encoded by BG12460.
- 5_Methylthioadenosine + H2O => 5 Methylthio D ribose + Adenine in the cytoplasm or Unknown. methylthioadenosine nucleosidase (EC 3.2.2.16, 3.2.2.9), encoded by BG13800.
- 5 Methylthio D ribose + ATP => 5 Methylthio 5 deoxy D ribose 1 phosphate + ADP + H in the cytoplasm or Unknown. 5 methylthioribose kinase (EC 2.7.1.100), encoded by BG13279.
- 5 Methylthio 5 deoxy D ribose 1 phosphate <=> 5 Methylthio 5 deoxy D ribulose 1 phosphate in the cytoplasm or Unknown. 5 methylthioribose 1 phosphate isomerase (EC 5.3.1.23), encoded by BG13278.
- 5 Methylthio 5 deoxy D ribulose 1 phosphate => 2 3 diketo5 methylthio 1 phosphopentane + H2O in the cytoplasm or Unknown. 5 Methylthio 5 deoxy D ribulose 1 phosphate dehydratase (EC 4.2.1.109), encoded by BG13284.
- 2 3 diketo5 methylthio 1 phosphopentane <=> 2 hydroxy 3 keto 5 methylthiopentenyl 1 phosphate + H in the cytoplasm or Unknown. 2 3 diketo 5 methylthiopentyl 1 phosphate enolase (EC 3.1.3.77, 5.3.2.5), encoded by BG13282.
- 2 hydroxy 3 keto 5 methylthiopentenyl 1 phosphate + H2O => 1 2 dihydroxy 3 keto 5 methylthiopentene + H + Phosphate in the cytoplasm or Unknown. 2 hydroxy 3 keto 5 methylthiopentenyl 1 phosphate phophatase, encoded by BG13283.
- 1 2 dihydroxy 3 keto 5 methylthiopentene + O2 => 2 keto 4 methylthiobutyrate + Formate in the cytoplasm or Unknown. 1 2 dihydroxy 3 keto 5 methylthiopentene dioxygenase 2 keto 4 methylthiobutyrate, encoded by BG13285.
- 2 keto 4 methylthiobutyrate + L_Aspartate => L_Methionine + Oxaloacetate in the cytoplasm or Unknown. 2 keto 4 methylthiobutyrate transamination, encoded by BG13281.
- ATP + Glycine + L_Methionine => ADP + Gly_Met + H + Phosphate in the cytoplasm or Unknown. L amino acid ligase Gly Met, encoded by BG10629.
- L_Alanine + ATP + L_Methionine => ADP + Ala_Met + H + Phosphate in the cytoplasm or Unknown. L amino acid ligase Ala Met, encoded by BG10629.
- ATP + L_Methionine + L_Serine => ADP + H + Phosphate + Ser_Met in the cytoplasm or Unknown. L amino acid ligase Ser Met, encoded by BG10629.
- ATP + L_Methionine + L_Threonine => ADP + H + Phosphate + Thr_Met in the cytoplasm or Unknown. L amino acid ligase Thr Met, encoded by BG10629.
- ATP + 2 L_Methionine => ADP + H + Met_Met + Phosphate in the cytoplasm or Unknown. L amino acid ligase met met, encoded by BG10629.
- ATP + L_Methionine + L_Phenylalanine => ADP + H + Met_Phe + Phosphate in the cytoplasm or Unknown. L amino acid ligase met phe, encoded by BG10629.
- ATP + L_Methionine + L_Tyrosine => ADP + H + Met_Tyr + Phosphate in the cytoplasm or Unknown. L amino acid ligase Met Tyr, encoded by BG10629.
- ATP + L_Histidine + L_Methionine => ADP + H + Met_His + Phosphate in the cytoplasm or Unknown. L amino acid ligase met his, encoded by BG10629.
- ATP + H2O + L_Methionine => S Adenosyl L methionine + Phosphate + Diphosphate in the cytoplasm or Unknown. methionine adenosyltransferase (EC 2.5.1.6), encoded by BG11840.
- S Adenosyl L methionine + H <=> S_Adenosylmethioninamine + CO2 in the cytoplasm or Unknown. Adenosylmethionine decarboxylase (EC 4.1.1.50), encoded by BG13832.
- S_Adenosylmethioninamine + Spermidine => 5_Methylthioadenosine + H + Spermine in the cytoplasm or Unknown. spermine synthase, encoded by BG12460.
- 2 Acetyl_CoA + Spermine => 2 Coenzyme_A + N1 N12 Diacetylspermine + 2 H in the cytoplasm or Unknown. Spermidine acetyltransferase spermine, encoded by BG10906.
- Acetyl_CoA + Glycine <=> L 2 Amino 3 oxobutanoate + Coenzyme_A in the cytoplasm or Unknown. glycine C acetyltransferase (EC 2.3.1.29, 2.3.1.37), encoded by BG12610.
- L_Homoserine + Succinyl_CoA <=> Coenzyme_A + O Succinyl L homoserine in the cytoplasm or Unknown. homoserine O succinyltransferase, encoded by BG11534.
- Coenzyme_A + 2R 2 Methyl 3 oxopropanoate + Nicotinamide adenine dinucleotide => CO2 + Nicotinamide adenine dinucleotide reduced + Propanoyl_CoA in the cytoplasm or Unknown. methylmalonate semialdehyde dehydrogenase (EC 1.2.1.27), encoded by BG11117.
- Coenzyme_A + Nicotinamide adenine dinucleotide + Propanal => H + Nicotinamide adenine dinucleotide reduced + Propanoyl_CoA in the cytoplasm or Unknown. methylmalonate semialdehyde dehydrogenase propanol (EC 1.2.1.87), encoded by BG11117.
- Coenzyme_A + Malonate_semialdehyde + Nicotinamide adenine dinucleotide => Acetyl_CoA + CO2 + Nicotinamide adenine dinucleotide reduced in the cytoplasm or Unknown. methylmalonate semialdehyde dehydrogenase malonic semialdehyde (EC 1.2.1, 1.2.1.18, 1.2.1.27), encoded by BG11117.
- Acetyl_CoA + H2O + 2 3 4 5 Tetrahydrodipicolinate => N Acetyl L 2 amino 6 oxopimelate + Coenzyme_A in the cytoplasm or Unknown. Tetrahydrodipicolinate acetyltransferase (EC 2.3.1.-, 2.3.1.89), encoded by BG13301.
- N Acetyl L 2 amino 6 oxopimelate + L_Glutamate => N6 Acetyl LL 2 6 diaminopimelate + 2_Oxoglutarate in the cytoplasm or Unknown. Acetyl L L diaminopimelate aminotransferase, encoded by BG10205.
- N2 Acetyl L ornithine + 2_Oxoglutarate <=> N Acetyl L glutamate 5 semialdehyde + L_Glutamate in the cytoplasm or Unknown. acetylornithine transaminase (EC 2.6.1.11), encoded by BG10194.
- 2_Oxoglutarate + L_Alanine <=> L_Glutamate + Pyruvate in the cytoplasm or Unknown. L alanine transaminase (EC 2.6.1.2), encoded by BG12362.
- 2_Oxoglutarate + L_Aspartate <=> L_Glutamate + Oxaloacetate in the cytoplasm or Unknown. aspartate transaminase, encoded by BG11513.
- ATP + L_Glutamate + Ammonium => ADP + L_Glutamine + H + Phosphate in the cytoplasm or Unknown. glutamine synthetase (EC 6.3.1.2), encoded by BG10425.
- Chorismate + L_Glutamine => Anthranilate + L_Glutamate + H + Pyruvate in the cytoplasm or Unknown. anthranilate synthase, encoded by BG10138 and BG10287.
- Anthranilate + 5 Phospho alpha D ribose 1 diphosphate => Diphosphate + N 5 Phospho D ribosyl anthranilate in the cytoplasm or Unknown. anthranilate phosphoribosyltransferase (EC 2.4.2.18), encoded by BG10288.
- N 5 Phospho D ribosyl anthranilate <=> 1 2 Carboxyphenylamino 1 deoxy D ribulose 5 phosphate in the cytoplasm or Unknown. phosphoribosylanthranilate isomerase (EC 5.3.1.24), encoded by BG10289.
- 1 2 Carboxyphenylamino 1 deoxy D ribulose 5 phosphate + H => C 3 Indolyl glycerol 3 phosphate + CO2 + H2O in the cytoplasm or Unknown. indole 3 glycerol phosphate synthase (EC 4.1.1.48), encoded by BG11038.
- C 3 Indolyl glycerol 3 phosphate + L_Serine => Glyceraldehyde 3 phosphate + H2O + L_Tryptophan in the cytoplasm or Unknown. tryptophan synthase indoleglycerol phosphate (EC 4.2.1.20), encoded by BG10290 and BG10291.
- L_Alanine + ATP + L_Tryptophan => ADP + Ala_Trp + H + Phosphate in the cytoplasm or Unknown. L amino acid ligase ala trp, encoded by BG10629.
- ATP + L_Serine + L_Tryptophan => ADP + H + Phosphate + Ser_Trp in the cytoplasm or Unknown. L amino acid ligase ser trp, encoded by BG10629.
- ATP + L_Glutamate => ADP + L Glutamate 5 phosphate in the cytoplasm or Unknown. glutamate 5 kinase (EC 2.7.2.11), encoded by BG10963 or BG12658.
- L Glutamate 5 phosphate + H + Nicotinamide adenine dinucleotide phosphate reduced => L Glutamate 5 semialdehyde + Nicotinamide adenine dinucleotide phosphate + Phosphate in the cytoplasm or Unknown. glutamate 5 semialdehyde dehydrogenase (EC 1.2.1.41), encoded by BG10964.
- L Glutamate 5 semialdehyde <=> 1 Pyrroline 5 carboxylate + H2O + H in the cytoplasm or Unknown. L glutamate 5 semialdehyde dehydratase spontaneous, no gene assigned.
- 1 Pyrroline 5 carboxylate + 2 H2O + Nicotinamide adenine dinucleotide => L_Glutamate + H + Nicotinamide adenine dinucleotide reduced in the cytoplasm or Unknown. 1 pyrroline 5 carboxylate dehydrogenase (EC 1.2.1.88, 1.5.1.12), encoded by BG10622.
- L_Glutamate + H2O + Nicotinamide adenine dinucleotide => 2_Oxoglutarate + H + Nicotinamide adenine dinucleotide reduced + Ammonium in the cytoplasm or Unknown. glutamate dehydrogenase NAD (EC 1.4.1.2, 1.4.1.3, 1.4.1.4), encoded by BG11435 or BG10621.
- 2_Oxoglutarate + L_Glutamine + H + Nicotinamide adenine dinucleotide phosphate reduced => 2 L_Glutamate + Nicotinamide adenine dinucleotide phosphate in the cytoplasm or Unknown. glutamate synthase NADPH (EC 1.4.1.13), encoded by BG10811 and BG12594.
- D_Glutamate <=> L_Glutamate in the cytoplasm or Unknown. glutamate racemase (EC 5.1.1.3), encoded by BG12306 or BG11964.
- L_Glutamate + 3 Imidazol 4 yl 2 oxopropyl phosphate <=> 2_Oxoglutarate + H + L Histidinol phosphate in the cytoplasm or Unknown. histidinol phosphate transaminase (EC 2.6.1.9), encoded by BG12602 or BG10292.
- 2_Oxoglutarate + L_Leucine <=> 4 Methyl 2 oxopentanoate + L_Glutamate in the cytoplasm or Unknown. leucine transaminase (EC 2.6.1.42, 2.6.1.6, 2.6.1.67), encoded by BG10546 or BG12749.
- H2O + L_Leucine + Nicotinamide adenine dinucleotide <=> 4 Methyl 2 oxopentanoate + H + Nicotinamide adenine dinucleotide reduced + Ammonium in the cytoplasm or Unknown. L leucine dehydrogenase (EC 1.4.1.9), encoded by BG11723.
- 2_Oxoglutarate + L_Phenylalanine <=> L_Glutamate + Phenylpyruvate in the cytoplasm or Unknown. phenylalanine transaminase (EC 2.6.1.1, 2.6.1.5, 2.6.1.57), encoded by BG10292 or BG12602.
- 3_Phosphohydroxypyruvate + L_Glutamate <=> 2_Oxoglutarate + O Phospho L serine in the cytoplasm or Unknown. 3 phosphoserine aminotransferase, encoded by BG12673.
- 2_Oxoglutarate + L_Ornithine => L Glutamate 5 semialdehyde + L_Glutamate in the cytoplasm or Unknown. ornithine transaminase (EC 2.6.1.13), encoded by BG10722.
- 2_Oxoglutarate + L_Tyrosine <=> 3 4 Hydroxyphenyl pyruvate + L_Glutamate in the cytoplasm or Unknown. tyrosine transaminase (EC 2.6.1.1, 2.6.1.5, 2.6.1.57), encoded by BG10292 or BG12602.
- 2_Oxoglutarate + L_Valine <=> 3 Methyl 2 oxobutanoate + L_Glutamate in the cytoplasm or Unknown. valine transaminase (EC 2.6.1.42, 2.6.1.6), encoded by BG10546 or BG12749.
- 3 Methyl 2 oxobutanoate + Acetyl_CoA + H2O => 3 Carboxy 3 hydroxy 4 methylpentanoate + Coenzyme_A + H in the cytoplasm or Unknown. 2 isopropylmalate synthase (EC 2.3.3.13), encoded by BG11948.
- 2_Isopropylmaleate + H2O <=> 3 Carboxy 3 hydroxy 4 methylpentanoate in the cytoplasm or Unknown. 2 isopropylmalate hydratase (EC 4.2.1.33), encoded by BG11949 and BG11950.
- Coenzyme_A + S Methylmalonate semialdehyde + Nicotinamide adenine dinucleotide => CO2 + Nicotinamide adenine dinucleotide reduced + Propanoyl_CoA in the cytoplasm or Unknown. methylmalonate semialdehyde dehydrogenase acylating, encoded by BG11117.
- Acetyl_CoA + L_Serine <=> O Acetyl L serine + Coenzyme_A in the cytoplasm or Unknown. serine O acetyltransferase (EC 2.3.1.30), encoded by BG10155.
- O Acetyl L serine + Hydrogen_sulfide => Acetate + L_Cysteine in the cytoplasm or Unknown. cysteine synthase (EC 2.5.1.47, 2.5.1.65), encoded by BG10136.
- L_Cysteine + H2O => Hydrogen_sulfide + H + Ammonium + Pyruvate in the cytoplasm or Unknown. Tryptophanase L cysteine (EC 4.4.1.1, 4.4.1.28, 4.4.1.8), encoded by BG12291.
- Hydrogen_sulfide + O Succinyl L homoserine => L_Homocysteine + Succinate in the cytoplasm or Unknown. O succinylhomoserine lyase H2S (EC 2.5.1.-, 2.5.1.48), encoded by BG13162.
- L_Homocysteine + L_Serine => L_Cystathionine + H2O in the cytoplasm or Unknown. cystathionine b synthase (EC 4.2.1.22), encoded by BG12290.
- L_Cystathionine + H2O => L_Homocysteine + Ammonium + Pyruvate in the cytoplasm or Unknown. cystathionine b lyase (EC 4.4.1.8), encoded by BG13163.
- 5_Methyltetrahydrofolate + L_Homocysteine => H + L_Methionine + 5 6 7 8 Tetrahydrofolate in the cytoplasm or Unknown. methionine synthase (EC 2.1.1.13), encoded by BG12616.
- Hydrogen_peroxide + L_Methionine => H2O + L methionine R oxide in the cytoplasm or Unknown. L methionine R oxide H2O2, encoded by BG11628.
- L methionine R oxide + Reduced_thioredoxin => H2O + L_Methionine + Oxidized_thioredoxin in the cytoplasm or Unknown. L methionine R oxide reductase trdrd, encoded by BG11628.
- Hydrogen_peroxide + L_Methionine => H2O + L Methionine S oxide in the cytoplasm or Unknown. L methionine S oxide reductase H2O2, encoded by BG11627.
- L Methionine S oxide + Reduced_thioredoxin => H2O + L_Methionine + Oxidized_thioredoxin in the cytoplasm or Unknown. L methionine S oxide reductase trdrd (EC 1.8.4.13, 1.8.4.14), encoded by BG11627.
- L_Serine + 5 6 7 8 Tetrahydrofolate <=> Glycine + H2O + 5 10 Methylenetetrahydrofolate in the cytoplasm or Unknown. glycine hydroxymethyltransferase, encoded by BG10944.
- Glycine + H2O + O2 => Glyoxylate + Hydrogen_peroxide + Ammonium in the cytoplasm or Unknown. glycine oxidase (EC 1.4.3.19, 1.4.3.3), encoded by BG13147.
- ATP + 2 Glycine => ADP + Glycylglycine + H + Phosphate in the cytoplasm or Unknown. L amino acid ligase L glycine L glycine, encoded by BG10629.
- ATP + Glycine + L_Leucine => ADP + Gly_Leu + H + Phosphate in the cytoplasm or Unknown. L amino acid ligase Gly Leu, encoded by BG10629.
- L_Alanine + ATP + Glycine => L_alanylglycine + ADP + H + Phosphate in the cytoplasm or Unknown. L amino acid ligase L alanylglycine, encoded by BG10629.
- ATP + Glycine + L_Phenylalanine => ADP + Gly_Phe + H + Phosphate in the cytoplasm or Unknown. L amino acid ligase gly phe, encoded by BG10629.
- ATP + Glycine + L_Tyrosine => ADP + Gly_Try + H + Phosphate in the cytoplasm or Unknown. L amino acid ligase gly tyr, encoded by BG10629.
- ATP + Glycine + L_Serine => L_Serylglycine + ADP + H + Phosphate in the cytoplasm or Unknown. L amino acid ligase L serylglycine, encoded by BG10629.
- ATP + L_Glutamine + Glycine => ADP + Gly_Gln + H + Phosphate in the cytoplasm or Unknown. L amino acid ligase gly gln, encoded by BG10629.
- ATP + Glycine + L_Threonine => Thr_Gly + ADP + H + Phosphate in the cytoplasm or Unknown. L amino acid ligase thr gly, encoded by BG10629.
- H + 2 Pyruvate => S 2 Acetolactate + CO2 in the cytoplasm or Unknown. acetolactate synthase Also catalyzes ACHBS (EC 2.2.1.6), encoded by (BG10670 and BG10671) or BG10471.